beta-D-Gal-(1->4)-alpha-D-Glc-(1->4)-alpha-D-GalNAc-(1->3)-alpha-D-GalNAc-PP-Und (cpd47462) in ModelSEED biochemistry

formula C83H136N2O27P2, charge -2, mass 1655.932; SMILES CC(=O)N[C@H]1[C@@H](O[C@H]2[C@@H](O)[C@@H](CO)O[C@H](OP(=O)([O-])OP(=O)([O-])OC/C=C(/C)CC/C=C(/C)CC/C=C(/C)CC/C=C(/C)CC/C=C(/C)CC/C=C(/C)CC/C=C(/C)CC/C=C(/C)CC/C=C(\C)CC/C=C(\C)CCC=C(C)C)[C@@H]2NC(C)=O)O[C@H](CO)[C@H](O[C@H]2O[C@H](CO)[C@@H](O[C@@H]3O[C@H](CO)[C@H](O)[C@H](O)[C@H]3O)[C@H](O)[C@H]2O)[C@@H]1O; InChIKey LPKJLYHMBDPCQB-DURXXBNISA-L

Synonyms: beta-D-galactopyranosyl-(1->4)-alpha-D-glucopyranosyl-(1->4)-N-acetyl-alpha-D-galactosaminyl-(1->3)-N-acetyl-alpha-D-galactosaminyldiphospho-ditrans,octacis-undecaprenol

MetaCyc CPD-23934

Formed in:
- UDP-D-galactopyranose + alpha-D-Glc-(1->4)-alpha-D-GalNAc-(1->3)-alpha-D-GalNAc-diphospho-ditrans,octacis-undecaprenol <=> UDP + H+ + beta-D-Gal-(1->4)-alpha-D-Glc-(1->4)-alpha-D-GalNAc-(1->3)-alpha-D-GalNAc-PP-Und (rxn58991)
Consumed in:
- dTDP-3-acetamido-3,6-dideoxy-alpha-D-galactopyranose + beta-D-Gal-(1->4)-alpha-D-Glc-(1->4)-alpha-D-GalNAc-(1->3)-alpha-D-GalNAc-PP-Und <=> H+ + dTDP + alpha-D-Fuc3NAc-(1->4)-beta-D-Gal-(1->4)-alpha-D-Glc-(1->4)-alpha-D-GalNAc-(1->3)-alpha-D-GalNAc-PP-Und (rxn60062)